Ozone (part 32 of 46)
Homo sapiens, Comparative Toxicogenomics Database, MeSH D010126

- [Acrolein co-treated with methacrylaldehyde co-treated with alpha-pinene co-treated with Ozone] results in increased expression of RPGRIP1L mRNA (PMID 32699268)
- [Air Pollutants results in increased abundance of [Acrolein co-treated with methacrylaldehyde co-treated with alpha-pinene co-treated with Ozone]] which results in increased expression of RPGRIP1L mRNA (PMID 32699268)
- [Volatile Organic Compounds co-treated with Ozone] results in increased expression of RPGRIP1L mRNA (PMID 32699268)
- [Acrolein co-treated with methacrylaldehyde co-treated with alpha-pinene co-treated with Ozone] results in increased expression of and results in increased oxidation of RPL10 mRNA (PMID 32699268)
- [Acrolein co-treated with methacrylaldehyde co-treated with Ozone] results in increased expression of RPL10 mRNA (PMID 32845096)
- [Air Pollutants results in increased abundance of [Acrolein co-treated with methacrylaldehyde co-treated with alpha-pinene co-treated with Ozone]] which results in increased expression of and results in increased oxidation of RPL10 mRNA (PMID 32699268)
- [Volatile Organic Compounds co-treated with Ozone] results in increased expression of and results in increased oxidation of RPL10 mRNA (PMID 32699268)
- [Acrolein co-treated with methacrylaldehyde co-treated with alpha-pinene co-treated with Ozone] results in increased expression of RPL10A mRNA (PMID 32699268)
- [Air Pollutants results in increased abundance of [Acrolein co-treated with methacrylaldehyde co-treated with alpha-pinene co-treated with Ozone]] which results in increased expression of RPL10A mRNA (PMID 32699268)
- [Volatile Organic Compounds co-treated with Ozone] results in increased expression of RPL10A mRNA (PMID 32699268)
- [Acrolein co-treated with methacrylaldehyde co-treated with alpha-pinene co-treated with Ozone] results in increased expression of RPL11 mRNA (PMID 32699268)
- [Air Pollutants results in increased abundance of [Acrolein co-treated with methacrylaldehyde co-treated with alpha-pinene co-treated with Ozone]] which results in increased expression of RPL11 mRNA (PMID 32699268)
- [Air Pollutants results in increased abundance of Ozone] which affects the expression of RPL11 mRNA (PMID 35430440)
- [Volatile Organic Compounds co-treated with Ozone] results in increased expression of RPL11 mRNA (PMID 32699268)
- [Acrolein co-treated with methacrylaldehyde co-treated with alpha-pinene co-treated with Ozone] results in increased oxidation of RPL13 mRNA (PMID 32699268)
- [Acrolein co-treated with methacrylaldehyde co-treated with Ozone] results in increased oxidation of RPL13 mRNA (PMID 32845096)
- [Air Pollutants results in increased abundance of [Acrolein co-treated with methacrylaldehyde co-treated with alpha-pinene co-treated with Ozone]] which results in increased oxidation of RPL13 mRNA (PMID 32699268)
- [Volatile Organic Compounds co-treated with Ozone] results in increased oxidation of RPL13 mRNA (PMID 32699268)
- [Acrolein co-treated with methacrylaldehyde co-treated with alpha-pinene co-treated with Ozone] results in increased oxidation of RPL15 mRNA (PMID 32699268)
- [Air Pollutants results in increased abundance of [Acrolein co-treated with methacrylaldehyde co-treated with alpha-pinene co-treated with Ozone]] which results in increased oxidation of RPL15 mRNA (PMID 32699268)
- [Volatile Organic Compounds co-treated with Ozone] results in increased oxidation of RPL15 mRNA (PMID 32699268)
- [Acrolein co-treated with methacrylaldehyde co-treated with alpha-pinene co-treated with Ozone] results in increased oxidation of RPL17 mRNA (PMID 32699268)
- [Acrolein co-treated with methacrylaldehyde co-treated with Ozone] results in increased oxidation of RPL17 mRNA (PMID 32845096)
- [Air Pollutants results in increased abundance of [Acrolein co-treated with methacrylaldehyde co-treated with alpha-pinene co-treated with Ozone]] which results in increased oxidation of RPL17 mRNA (PMID 32699268)
- [Volatile Organic Compounds co-treated with Ozone] results in increased oxidation of RPL17 mRNA (PMID 32699268)
- [Acrolein co-treated with methacrylaldehyde co-treated with alpha-pinene co-treated with Ozone] results in increased expression of RPL17-C18ORF32 mRNA (PMID 32699268)
- [Air Pollutants results in increased abundance of [Acrolein co-treated with methacrylaldehyde co-treated with alpha-pinene co-treated with Ozone]] which results in increased expression of RPL17-C18ORF32 mRNA (PMID 32699268)
- [Volatile Organic Compounds co-treated with Ozone] results in increased expression of RPL17-C18ORF32 mRNA (PMID 32699268)
- [Acrolein co-treated with methacrylaldehyde co-treated with alpha-pinene co-treated with Ozone] results in increased oxidation of RPL18 mRNA (PMID 32699268)
- [Acrolein co-treated with methacrylaldehyde co-treated with Ozone] results in decreased expression of RPL18 mRNA (PMID 32845096)
- [Air Pollutants results in increased abundance of [Acrolein co-treated with methacrylaldehyde co-treated with alpha-pinene co-treated with Ozone]] which results in increased oxidation of RPL18 mRNA (PMID 32699268)
- [Volatile Organic Compounds co-treated with Ozone] results in increased oxidation of RPL18 mRNA (PMID 32699268)
- [Acrolein co-treated with methacrylaldehyde co-treated with Ozone] results in increased oxidation of RPL22 mRNA (PMID 32845096)
- [Air Pollutants results in increased abundance of Ozone] which affects the expression of RPL22L1 mRNA (PMID 35430440)
- [Air Pollutants results in increased abundance of Ozone] which affects the expression of RPL26 mRNA (PMID 35430440)
- [Acrolein co-treated with methacrylaldehyde co-treated with alpha-pinene co-treated with Ozone] results in increased expression of RPL27A mRNA (PMID 32699268)
- [Air Pollutants results in increased abundance of [Acrolein co-treated with methacrylaldehyde co-treated with alpha-pinene co-treated with Ozone]] which results in increased expression of RPL27A mRNA (PMID 32699268)
- [Volatile Organic Compounds co-treated with Ozone] results in increased expression of RPL27A mRNA (PMID 32699268)
- [Acrolein co-treated with methacrylaldehyde co-treated with alpha-pinene co-treated with Ozone] results in increased oxidation of RPL29 mRNA (PMID 32699268)
- [Air Pollutants results in increased abundance of [Acrolein co-treated with methacrylaldehyde co-treated with alpha-pinene co-treated with Ozone]] which results in increased oxidation of RPL29 mRNA (PMID 32699268)
- [Volatile Organic Compounds co-treated with Ozone] results in increased oxidation of RPL29 mRNA (PMID 32699268)
- [Air Pollutants results in increased abundance of Ozone] which affects the expression of RPL34 mRNA (PMID 35430440)
- [Acrolein co-treated with methacrylaldehyde co-treated with Ozone] results in increased oxidation of RPL35 mRNA (PMID 32845096)
- [Acrolein co-treated with methacrylaldehyde co-treated with alpha-pinene co-treated with Ozone] results in increased expression of RPL36A mRNA (PMID 32699268)
- [Air Pollutants results in increased abundance of [Acrolein co-treated with methacrylaldehyde co-treated with alpha-pinene co-treated with Ozone]] which results in increased expression of RPL36A mRNA (PMID 32699268)
- [Volatile Organic Compounds co-treated with Ozone] results in increased expression of RPL36A mRNA (PMID 32699268)
- [Air Pollutants results in increased abundance of Ozone] which affects the expression of RPL39 mRNA (PMID 35430440)
- [Acrolein co-treated with methacrylaldehyde co-treated with alpha-pinene co-treated with Ozone] results in increased oxidation of RPL6 mRNA (PMID 32699268)
- [Acrolein co-treated with methacrylaldehyde co-treated with Ozone] results in increased oxidation of RPL6 mRNA (PMID 32845096)
- [Air Pollutants results in increased abundance of [Acrolein co-treated with methacrylaldehyde co-treated with alpha-pinene co-treated with Ozone]] which results in increased oxidation of RPL6 mRNA (PMID 32699268)
- [Volatile Organic Compounds co-treated with Ozone] results in increased oxidation of RPL6 mRNA (PMID 32699268)
- [Air Pollutants results in increased abundance of Ozone] which affects the expression of RPL7 mRNA (PMID 35430440)
- [Air Pollutants results in increased abundance of Ozone] which affects the expression of RPL7L1 mRNA (PMID 35430440)
- [Acrolein co-treated with methacrylaldehyde co-treated with alpha-pinene co-treated with Ozone] results in increased expression of RPL9 mRNA (PMID 32699268)
- [Air Pollutants results in increased abundance of [Acrolein co-treated with methacrylaldehyde co-treated with alpha-pinene co-treated with Ozone]] which results in increased expression of RPL9 mRNA (PMID 32699268)
- [Volatile Organic Compounds co-treated with Ozone] results in increased expression of RPL9 mRNA (PMID 32699268)
- [Air Pollutants results in increased abundance of Ozone] which affects the expression of RPN1 mRNA (PMID 35430440)
- [Air Pollutants results in increased abundance of Ozone] which affects the expression of RPP14 mRNA (PMID 35430440)
- [Air Pollutants results in increased abundance of Ozone] which affects the expression of RPRD2 mRNA (PMID 35430440)
- [Acrolein co-treated with methacrylaldehyde co-treated with alpha-pinene co-treated with Ozone] results in decreased expression of RPS15A mRNA (PMID 32699268)
- [Air Pollutants results in increased abundance of [Acrolein co-treated with methacrylaldehyde co-treated with alpha-pinene co-treated with Ozone]] which results in decreased expression of RPS15A mRNA (PMID 32699268)
- [Volatile Organic Compounds co-treated with Ozone] results in decreased expression of RPS15A mRNA (PMID 32699268)
- [Acrolein co-treated with methacrylaldehyde co-treated with alpha-pinene co-treated with Ozone] results in decreased expression of RPS17 mRNA (PMID 32699268)
- [Acrolein co-treated with methacrylaldehyde co-treated with Ozone] results in increased oxidation of RPS17 mRNA (PMID 32845096)
- [Air Pollutants results in increased abundance of [Acrolein co-treated with methacrylaldehyde co-treated with alpha-pinene co-treated with Ozone]] which results in decreased expression of RPS17 mRNA (PMID 32699268)
- [Volatile Organic Compounds co-treated with Ozone] results in decreased expression of RPS17 mRNA (PMID 32699268)
- [Acrolein co-treated with methacrylaldehyde co-treated with alpha-pinene co-treated with Ozone] results in increased expression of RPS2 mRNA (PMID 32699268)
- [Acrolein co-treated with methacrylaldehyde co-treated with Ozone] results in increased expression of RPS2 mRNA (PMID 32845096)
- [Air Pollutants results in increased abundance of [Acrolein co-treated with methacrylaldehyde co-treated with alpha-pinene co-treated with Ozone]] which results in increased expression of RPS2 mRNA (PMID 32699268)
- [Volatile Organic Compounds co-treated with Ozone] results in increased expression of RPS2 mRNA (PMID 32699268)
- [Air Pollutants results in increased abundance of Ozone] which affects the expression of RPS24 mRNA (PMID 35430440)
- [Acrolein co-treated with methacrylaldehyde co-treated with alpha-pinene co-treated with Ozone] results in increased expression of RPS27L mRNA (PMID 32699268)
- [Air Pollutants results in increased abundance of [Acrolein co-treated with methacrylaldehyde co-treated with alpha-pinene co-treated with Ozone]] which results in increased expression of RPS27L mRNA (PMID 32699268)
- [Volatile Organic Compounds co-treated with Ozone] results in increased expression of RPS27L mRNA (PMID 32699268)
- [Acrolein co-treated with methacrylaldehyde co-treated with alpha-pinene co-treated with Ozone] affects the expression of RPS3 mRNA (PMID 32699268)
- [Air Pollutants results in increased abundance of [Acrolein co-treated with methacrylaldehyde co-treated with alpha-pinene co-treated with Ozone]] which affects the expression of RPS3 mRNA (PMID 32699268)
- [Volatile Organic Compounds co-treated with Ozone] affects the expression of RPS3 mRNA (PMID 32699268)
- [Acrolein co-treated with methacrylaldehyde co-treated with Ozone] results in increased oxidation of RPS3A mRNA (PMID 32845096)
- [Acrolein co-treated with methacrylaldehyde co-treated with alpha-pinene co-treated with Ozone] results in increased oxidation of RPS6KA1 mRNA (PMID 32699268)
- [Acrolein co-treated with methacrylaldehyde co-treated with Ozone] results in increased oxidation of RPS6KA1 mRNA (PMID 32845096)
- [Air Pollutants results in increased abundance of [Acrolein co-treated with methacrylaldehyde co-treated with alpha-pinene co-treated with Ozone]] which results in increased oxidation of RPS6KA1 mRNA (PMID 32699268)
- [Air Pollutants results in increased abundance of Ozone] which affects the expression of RPS6KA1 mRNA (PMID 35430440)
- [Volatile Organic Compounds co-treated with Ozone] results in increased oxidation of RPS6KA1 mRNA (PMID 32699268)
- [Acrolein co-treated with methacrylaldehyde co-treated with alpha-pinene co-treated with Ozone] results in increased oxidation of RPS6KA2 mRNA (PMID 32699268)
- [Air Pollutants results in increased abundance of [Acrolein co-treated with methacrylaldehyde co-treated with alpha-pinene co-treated with Ozone]] which results in increased oxidation of RPS6KA2 mRNA (PMID 32699268)
- [Volatile Organic Compounds co-treated with Ozone] results in increased oxidation of RPS6KA2 mRNA (PMID 32699268)
- [Air Pollutants results in increased abundance of Ozone] which affects the expression of RPS6KA4 mRNA (PMID 35430440)
- [Air Pollutants results in increased abundance of Ozone] which affects the expression of RPS6KA5 mRNA (PMID 35430440)
- [Acrolein co-treated with methacrylaldehyde co-treated with alpha-pinene co-treated with Ozone] results in decreased expression of RPS7 mRNA (PMID 32699268)
- [Air Pollutants results in increased abundance of [Acrolein co-treated with methacrylaldehyde co-treated with alpha-pinene co-treated with Ozone]] which results in decreased expression of RPS7 mRNA (PMID 32699268)
- [Volatile Organic Compounds co-treated with Ozone] results in decreased expression of RPS7 mRNA (PMID 32699268)
- [Air Pollutants results in increased abundance of Ozone] which affects the expression of RPS8 mRNA (PMID 35430440)
- [Acrolein co-treated with methacrylaldehyde co-treated with alpha-pinene co-treated with Ozone] results in decreased expression of RPTOR mRNA (PMID 32699268)
- [Air Pollutants results in increased abundance of [Acrolein co-treated with methacrylaldehyde co-treated with alpha-pinene co-treated with Ozone]] which results in decreased expression of RPTOR mRNA (PMID 32699268)
- [Volatile Organic Compounds co-treated with Ozone] results in decreased expression of RPTOR mRNA (PMID 32699268)
- [Air Pollutants results in increased abundance of Ozone] which affects the expression of RPUSD3 mRNA (PMID 35430440)
- [Acrolein co-treated with methacrylaldehyde co-treated with alpha-pinene co-treated with Ozone] results in increased expression of RPUSD4 mRNA (PMID 32699268)
- [Air Pollutants results in increased abundance of [Acrolein co-treated with methacrylaldehyde co-treated with alpha-pinene co-treated with Ozone]] which results in increased expression of RPUSD4 mRNA (PMID 32699268)
- [Air Pollutants results in increased abundance of Ozone] which affects the expression of RPUSD4 mRNA (PMID 35430440)
- [Volatile Organic Compounds co-treated with Ozone] results in increased expression of RPUSD4 mRNA (PMID 32699268)
- [Air Pollutants results in increased abundance of Ozone] which affects the expression of RRAGA mRNA (PMID 35430440)
- [Acrolein co-treated with methacrylaldehyde co-treated with alpha-pinene co-treated with Ozone] results in decreased expression of RRAGD mRNA (PMID 32699268)
- [Air Pollutants results in increased abundance of [Acrolein co-treated with methacrylaldehyde co-treated with alpha-pinene co-treated with Ozone]] which results in decreased expression of RRAGD mRNA (PMID 32699268)
- [Volatile Organic Compounds co-treated with Ozone] results in decreased expression of RRAGD mRNA (PMID 32699268)
- [Acrolein co-treated with methacrylaldehyde co-treated with alpha-pinene co-treated with Ozone] results in decreased expression of and results in increased oxidation of RRBP1 mRNA (PMID 32699268)
- [Air Pollutants results in increased abundance of [Acrolein co-treated with methacrylaldehyde co-treated with alpha-pinene co-treated with Ozone]] which results in decreased expression of and results in increased oxidation of RRBP1 mRNA (PMID 32699268)
- [Air Pollutants results in increased abundance of Ozone] which affects the expression of RRBP1 mRNA (PMID 35430440)
- [Volatile Organic Compounds co-treated with Ozone] results in decreased expression of and results in increased oxidation of RRBP1 mRNA (PMID 32699268)
- [Air Pollutants results in increased abundance of Ozone] which affects the expression of RRM2B mRNA (PMID 35430440)
- [Acrolein co-treated with methacrylaldehyde co-treated with alpha-pinene co-treated with Ozone] results in increased oxidation of RSL1D1 mRNA (PMID 32699268)
- [Acrolein co-treated with methacrylaldehyde co-treated with Ozone] results in increased oxidation of RSL1D1 mRNA (PMID 32845096)
- [Air Pollutants results in increased abundance of [Acrolein co-treated with methacrylaldehyde co-treated with alpha-pinene co-treated with Ozone]] which results in increased oxidation of RSL1D1 mRNA (PMID 32699268)
- [Volatile Organic Compounds co-treated with Ozone] results in increased oxidation of RSL1D1 mRNA (PMID 32699268)
- [Acrolein co-treated with methacrylaldehyde co-treated with alpha-pinene co-treated with Ozone] results in increased expression of RSRC1 mRNA (PMID 32699268)
- [Air Pollutants results in increased abundance of [Acrolein co-treated with methacrylaldehyde co-treated with alpha-pinene co-treated with Ozone]] which results in increased expression of RSRC1 mRNA (PMID 32699268)
- [Volatile Organic Compounds co-treated with Ozone] results in increased expression of RSRC1 mRNA (PMID 32699268)
- [Acrolein co-treated with methacrylaldehyde co-treated with alpha-pinene co-treated with Ozone] results in decreased expression of RSRC2 mRNA (PMID 32699268)
- [Air Pollutants results in increased abundance of [Acrolein co-treated with methacrylaldehyde co-treated with alpha-pinene co-treated with Ozone]] which results in decreased expression of RSRC2 mRNA (PMID 32699268)
- [Volatile Organic Compounds co-treated with Ozone] results in decreased expression of RSRC2 mRNA (PMID 32699268)
- [Acrolein co-treated with methacrylaldehyde co-treated with alpha-pinene co-treated with Ozone] results in decreased expression of RSRP1 mRNA (PMID 32699268)
- [Air Pollutants results in increased abundance of [Acrolein co-treated with methacrylaldehyde co-treated with alpha-pinene co-treated with Ozone]] which results in decreased expression of RSRP1 mRNA (PMID 32699268)
- [Air Pollutants results in increased abundance of Ozone] which affects the expression of RSRP1 mRNA (PMID 35430440)
- [Volatile Organic Compounds co-treated with Ozone] results in decreased expression of RSRP1 mRNA (PMID 32699268)
- [Acrolein co-treated with methacrylaldehyde co-treated with alpha-pinene co-treated with Ozone] results in increased oxidation of RTEL1 mRNA (PMID 32699268)
- [Air Pollutants results in increased abundance of [Acrolein co-treated with methacrylaldehyde co-treated with alpha-pinene co-treated with Ozone]] which results in increased oxidation of RTEL1 mRNA (PMID 32699268)
- [Volatile Organic Compounds co-treated with Ozone] results in increased oxidation of RTEL1 mRNA (PMID 32699268)
- [Acrolein co-treated with methacrylaldehyde co-treated with alpha-pinene co-treated with Ozone] results in increased expression of RTTN mRNA (PMID 32699268)
- [Air Pollutants results in increased abundance of [Acrolein co-treated with methacrylaldehyde co-treated with alpha-pinene co-treated with Ozone]] which results in increased expression of RTTN mRNA (PMID 32699268)
- [Volatile Organic Compounds co-treated with Ozone] results in increased expression of RTTN mRNA (PMID 32699268)
- [Air Pollutants results in increased abundance of Ozone] which affects the expression of RUBCN mRNA (PMID 35430440)
- [Ozone results in increased abundance of Soot metabolite] which results in decreased expression of RUBCN mRNA (PMID 28410501)
- [Acrolein co-treated with methacrylaldehyde co-treated with alpha-pinene co-treated with Ozone] results in increased oxidation of RUFY1 mRNA (PMID 32699268)
- [Air Pollutants results in increased abundance of [Acrolein co-treated with methacrylaldehyde co-treated with alpha-pinene co-treated with Ozone]] which results in increased oxidation of RUFY1 mRNA (PMID 32699268)
- [Air Pollutants results in increased abundance of Ozone] which affects the methylation of RUFY1 gene (PMID 35835166)
- [Volatile Organic Compounds co-treated with Ozone] results in increased oxidation of RUFY1 mRNA (PMID 32699268)
- [Acrolein co-treated with methacrylaldehyde co-treated with alpha-pinene co-treated with Ozone] results in increased oxidation of RUFY2 mRNA (PMID 32699268)
- [Air Pollutants results in increased abundance of [Acrolein co-treated with methacrylaldehyde co-treated with alpha-pinene co-treated with Ozone]] which results in increased oxidation of RUFY2 mRNA (PMID 32699268)
- [Volatile Organic Compounds co-treated with Ozone] results in increased oxidation of RUFY2 mRNA (PMID 32699268)
- [Air Pollutants results in increased abundance of Ozone] which affects the expression of RUNDC3A mRNA (PMID 35430440)
- [Acrolein co-treated with methacrylaldehyde co-treated with alpha-pinene co-treated with Ozone] results in increased oxidation of RUSC1 mRNA (PMID 32699268)
- [Air Pollutants results in increased abundance of [Acrolein co-treated with methacrylaldehyde co-treated with alpha-pinene co-treated with Ozone]] which results in increased oxidation of RUSC1 mRNA (PMID 32699268)
- [Volatile Organic Compounds co-treated with Ozone] results in increased oxidation of RUSC1 mRNA (PMID 32699268)
- [Air Pollutants results in increased abundance of Ozone] which affects the expression of RUVBL1 mRNA (PMID 35430440)
- [Acrolein co-treated with methacrylaldehyde co-treated with alpha-pinene co-treated with Ozone] results in increased oxidation of RUVBL2 mRNA (PMID 32699268)
- [Air Pollutants results in increased abundance of [Acrolein co-treated with methacrylaldehyde co-treated with alpha-pinene co-treated with Ozone]] which results in increased oxidation of RUVBL2 mRNA (PMID 32699268)
- [Volatile Organic Compounds co-treated with Ozone] results in increased oxidation of RUVBL2 mRNA (PMID 32699268)
- [Acrolein co-treated with methacrylaldehyde co-treated with alpha-pinene co-treated with Ozone] results in decreased expression of RWDD1 mRNA (PMID 32699268)
- [Air Pollutants results in increased abundance of [Acrolein co-treated with methacrylaldehyde co-treated with alpha-pinene co-treated with Ozone]] which results in decreased expression of RWDD1 mRNA (PMID 32699268)
- [Volatile Organic Compounds co-treated with Ozone] results in decreased expression of RWDD1 mRNA (PMID 32699268)
- [Air Pollutants results in increased abundance of Ozone] which affects the expression of RWDD4 mRNA (PMID 35430440)
- [Air Pollutants results in increased abundance of Ozone] which affects the expression of RXRA mRNA (PMID 35430440)
- [Air Pollutants results in increased abundance of Ozone] which affects the expression of RXRB mRNA (PMID 35430440)
- [Air Pollutants results in increased abundance of Ozone] which affects the expression of S100A10 mRNA (PMID 35430440)
- [Air Pollutants results in increased abundance of Ozone] which affects the expression of S100A11 mRNA (PMID 35430440)
- [Air Pollutants results in increased abundance of Ozone] which affects the expression of S100A12 mRNA (PMID 35430440)
- [Air Pollutants results in increased abundance of Ozone] which results in increased expression of S100A12 mRNA (PMID 26035830)
- [Aripiprazole co-treated with Ozone] results in increased expression of S100A7 mRNA (PMID 31476115)
- Aripiprazole inhibits the reaction [Ozone results in increased expression of SAA1 mRNA] (PMID 31476115)
- [Acrolein co-treated with methacrylaldehyde co-treated with alpha-pinene co-treated with Ozone] affects the expression of SACS mRNA (PMID 32699268)
- [Air Pollutants results in increased abundance of [Acrolein co-treated with methacrylaldehyde co-treated with alpha-pinene co-treated with Ozone]] which affects the expression of SACS mRNA (PMID 32699268)
- [Volatile Organic Compounds co-treated with Ozone] affects the expression of SACS mRNA (PMID 32699268)
- [Air Pollutants results in increased abundance of Ozone] which affects the expression of SAFB mRNA (PMID 35430440)
- [Air Pollutants results in increased abundance of Ozone] which affects the expression of SAFB2 mRNA (PMID 35430440)
- [Air Pollutants results in increased abundance of Ozone] which affects the expression of SAMD1 mRNA (PMID 35430440)
- [Air Pollutants results in increased abundance of Ozone] which affects the expression of SAMD4B mRNA (PMID 35430440)
- [Acrolein co-treated with methacrylaldehyde co-treated with alpha-pinene co-treated with Ozone] affects the expression of SAMHD1 mRNA (PMID 32699268)
- [Air Pollutants results in increased abundance of [Acrolein co-treated with methacrylaldehyde co-treated with alpha-pinene co-treated with Ozone]] which affects the expression of SAMHD1 mRNA (PMID 32699268)
- [Volatile Organic Compounds co-treated with Ozone] affects the expression of SAMHD1 mRNA (PMID 32699268)
- [Air Pollutants results in increased abundance of Ozone] which affects the expression of SAMSN1 mRNA (PMID 35430440)
- [Air Pollutants results in increased abundance of Ozone] which affects the expression of SAMTOR mRNA (PMID 35430440)
- [Air Pollutants results in increased abundance of Ozone] which affects the expression of SAP25 mRNA (PMID 35430440)
- [Air Pollutants results in increased abundance of Ozone] which affects the expression of SAP30 mRNA (PMID 35430440)
- [Acrolein co-treated with methacrylaldehyde co-treated with alpha-pinene co-treated with Ozone] results in increased oxidation of SAP30BP mRNA (PMID 32699268)
- [Air Pollutants results in increased abundance of [Acrolein co-treated with methacrylaldehyde co-treated with alpha-pinene co-treated with Ozone]] which results in increased oxidation of SAP30BP mRNA (PMID 32699268)
- [Volatile Organic Compounds co-treated with Ozone] results in increased oxidation of SAP30BP mRNA (PMID 32699268)
- [Acrolein co-treated with methacrylaldehyde co-treated with alpha-pinene co-treated with Ozone] results in increased oxidation of SAR1B mRNA (PMID 32699268)
- [Air Pollutants results in increased abundance of [Acrolein co-treated with methacrylaldehyde co-treated with alpha-pinene co-treated with Ozone]] which results in increased oxidation of SAR1B mRNA (PMID 32699268)
- [Volatile Organic Compounds co-treated with Ozone] results in increased oxidation of SAR1B mRNA (PMID 32699268)
- [Acrolein co-treated with methacrylaldehyde co-treated with alpha-pinene co-treated with Ozone] results in decreased expression of SARM1 mRNA (PMID 32699268)
- [Air Pollutants results in increased abundance of [Acrolein co-treated with methacrylaldehyde co-treated with alpha-pinene co-treated with Ozone]] which results in decreased expression of SARM1 mRNA (PMID 32699268)
- [Volatile Organic Compounds co-treated with Ozone] results in decreased expression of SARM1 mRNA (PMID 32699268)
- [Air Pollutants results in increased abundance of Ozone] which affects the expression of SART1 mRNA (PMID 35430440)
- [Air Pollutants results in increased abundance of Ozone] which affects the expression of SAT1 mRNA (PMID 35430440)
- [Air Pollutants results in increased abundance of Ozone] which affects the expression of SBF1 mRNA (PMID 35430440)
- [Air Pollutants results in increased abundance of Ozone] which affects the expression of SBF2 mRNA (PMID 35430440)
- [Air Pollutants results in increased abundance of Ozone] which affects the expression of SBNO2 mRNA (PMID 35430440)
- [Aripiprazole co-treated with Ozone] results in increased expression of SBNO2 mRNA (PMID 31476115)
- [Air Pollutants results in increased abundance of Ozone] which affects the expression of SC5D mRNA (PMID 35430440)
- [Air Pollutants results in increased abundance of Ozone] which affects the expression of SCAF1 mRNA (PMID 35430440)
- [Acrolein co-treated with methacrylaldehyde co-treated with alpha-pinene co-treated with Ozone] results in increased oxidation of SCAMP2 mRNA (PMID 32699268)
- [Air Pollutants results in increased abundance of [Acrolein co-treated with methacrylaldehyde co-treated with alpha-pinene co-treated with Ozone]] which results in increased oxidation of SCAMP2 mRNA (PMID 32699268)
- [Volatile Organic Compounds co-treated with Ozone] results in increased oxidation of SCAMP2 mRNA (PMID 32699268)
- [Acrolein co-treated with methacrylaldehyde co-treated with alpha-pinene co-treated with Ozone] results in increased expression of SCAMP3 mRNA (PMID 32699268)
- [Air Pollutants results in increased abundance of [Acrolein co-treated with methacrylaldehyde co-treated with alpha-pinene co-treated with Ozone]] which results in increased expression of SCAMP3 mRNA (PMID 32699268)
- [Volatile Organic Compounds co-treated with Ozone] results in increased expression of SCAMP3 mRNA (PMID 32699268)
- [Air Pollutants results in increased abundance of Ozone] which affects the expression of SCAND1 mRNA (PMID 35430440)
- [Air Pollutants results in increased abundance of Ozone] which affects the expression of SCAP mRNA (PMID 35430440)
- [Acrolein co-treated with methacrylaldehyde co-treated with alpha-pinene co-treated with Ozone] results in increased oxidation of SCARB2 mRNA (PMID 32699268)
